Allantoin
Mus musculus, Comparative Toxicogenomics Database, MeSH D000481

Interactions in context:
- LEPR affects the abundance of Allantoin (PMID 20567778)

Effects on cell and tissue processes:
- [cyanoginosin LR affects regulation of metabolic process] which results in increased abundance of Allantoin, in Serum (PMID 26984711)
